S-adenosyl-L-methionine biosynthesis in Streptococcus pyogenes serotype M3 (strain SSI-1)

Class: Amino-acid biosynthesis

Sub-pathway: S-adenosyl-L-methionine from L-methionine
Step 1 of 1: S-adenosylmethionine synthase, gene metK (SPs0826), UniProt P0DF55, EC 2.5.1.6
  L-methionine + ATP + H2O = S-adenosyl-L-methionine + phosphate + diphosphate [RHEA:21080]
  Cofactors: Mg(2+), K(+)
  Location: Cytoplasm
  Function: Catalyzes the formation of S-adenosylmethionine (AdoMet) from methionine and ATP. The overall synthetic reaction is composed of two sequential steps, AdoMet formation and the subsequent tripolyphosphate hydrolysis which occurs prior to release of AdoMet from the enzyme.
  Evidence for the pathway: by sequence model
